Organism: Homo sapiens
Category: Metabolite Pathway / Metabolic

Summary:
Edetate disodium anhydrous is a drug that is not metabolized by the human body as determined by current research and biotransformer analysis. Edetate disodium anhydrous passes through the liver and is then excreted from the body mainly through the kidney.

Proteins:
Solute carrier organic anion transporter family member 1B1 (SLCO1B1, Q9Y6L6)

Compounds and other labels in the diagram:
Liver

References:
PMID 29126136, PMID 10358072, PMID 10601278, PMID 10644574

Pathway: Edetate disodium anhydrous Drug Metabolism (SMP0130564)